MNXR144928: R03634

Reaction: D-galactose + raffinose = stachyose + H2O
Mass and charge balanced.
Compounds:
- D-galactose (MNXM1108176; chebi:4139), C6H12O6, charge 0, SMILES OC[C@H]1OC(O)[C@H](O)[C@@H](O)[C@H]1O
- raffinose (MNXM1108339; chebi:16634), C18H32O16, charge 0, SMILES OC[C@H]1O[C@H](OC[C@H]2O[C@H](O[C@]3(CO)O[C@H](CO)[C@@H](O)[C@@H]3O)[C@H](O)[C@@H](O)[C@@H]2O)[C@H](O)[C@@H](O)[C@H]1O
- stachyose (MNXM729340; chebi:17164), C24H42O21, charge 0, SMILES OC[C@H]1O[C@H](OC[C@H]2O[C@H](OC[C@H]3O[C@H](O[C@]4(CO)O[C@H](CO)[C@@H](O)[C@@H]4O)[C@H](O)[C@@H](O)[C@@H]3O)[C@H](O)[C@@H](O)[C@H]2O)[C@H](O)[C@@H](O)[C@H]1O
- H2O (WATER; mnx:WATER), H2O, charge 0, SMILES [H]O[H]
EC numbers: 3.2.1.22 (alpha-galactosidase); 3.2.1.26 (beta-fructofuranosidase)

The same reaction in each source database:
- KEGG R03634: Stachyose + H2O <=> Raffinose + D-Galactose
- KEGG R06152: Stachyose + H2O <=> Raffinose + D-Galactose
- Rhea 70279: stachyose + H2O = raffinose + D-galactose
- SABIO-RK 3416: H2O + Stachyose = Raffinose + D-Galactose
- ModelSEED rxn02596 (R03634; a-galactosidase (stachyose); stachyose galactohydrolase): H2O + Stachyose = Galactose + Melitose
- ModelSEED rxn34785 (stachyose galactohydrolase; R_SYGH; a-galactosidase (stachyose)): H2O + Stachyose = Galactose + Melitose
